unc119b (ZFIN:ZDB-GENE-050201-2)
Organism: Danio rerio
Type: Gene Ontology causal activity model

Annotated activities:
- unc119a2 acts causally upstream of or within visual perception [PMID 22085962]
- unc119a2 acts causally upstream of or within Kupffer's vesicle development [PMID 22085962]